Ilicicolin H (Talaromyces variabilis)
GO-CAM causal activity model. Organism: Talaromyces variabilis.
Gene products: iccA, iccB, iccC, iccD, iccE

Activities in causal order:
1. enoyl-[acyl-carrier-protein] reductase [NAD(P)H] activity, enabled by iccB [direct assay: PMID 30905148]
   part of: ilicicolin H biosynthetic process [PMID 30905148]
   directly positively regulates (+) step 2 (iccA polyketide synthase activity) [direct assay: 30905148]
2. polyketide synthase activity, enabled by iccA [direct assay: PMID 30905148]
   input: acetyl-CoA [PMID 30905148]; malonyl-CoA [PMID 30905148]; S-adenosyl-L-methionine [PMID 30905148]
   part of: ilicicolin H biosynthetic process [PMID 30905148]
   provides input for step 3 (iccA non-ribosomal peptide synthetase activity) [direct assay: PMID 30905148]
3. non-ribosomal peptide synthetase activity, enabled by iccA [direct assay: PMID 30905148]
   L-tyrosine => 1-octadecanoyl-2-(5Z,8Z,11Z,14Z,17Z-eicosapentaenoyl)-sn-glycero-3-phospho-D-myo-inositol(1-) [PMID 30905148]
   part of: ilicicolin H biosynthetic process [PMID 30905148]
4. oxidoreductase activity, enabled by iccA [direct assay: PMID 30905148]
   1-octadecanoyl-2-(5Z,8Z,11Z,14Z,17Z-eicosapentaenoyl)-sn-glycero-3-phospho-D-myo-inositol(1-) => (2E,4E,8S,10E,12Z)-1-[(3E,5S)-5-[(4-hydroxyphenyl)methyl]-2,4-dioxopyrrolidin-3-ylidene]-4,8-dimethyltetradeca-2,4,10,12-tetraen-1-olate [PMID 30905148]
   part of: ilicicolin H biosynthetic process [PMID 3010148]
5. oxidoreductase activity, enabled by iccC [direct assay: PMID 30905148]
   (2E,4E,8S,10E,12Z)-1-[(3E,5S)-5-[(4-hydroxyphenyl)methyl]-2,4-dioxopyrrolidin-3-ylidene]-4,8-dimethyltetradeca-2,4,10,12-tetraen-1-olate => 3-[(2E,4E,8S,10E,12Z)-4,8-dimethyltetradeca-2,4,10,12-tetraenoyl]-4-hydroxy-5-(4-hydroxyphenyl)-1,2-dihydropyridin-2-one [PMID 30905148]
   part of: ilicicolin H biosynthetic process [PMID 30905148]
6. cyclase activity, enabled by iccD [direct assay: PMID 30905148]
   3-[(2E,4E,8S,10E,12Z)-4,8-dimethyltetradeca-2,4,10,12-tetraenoyl]-4-hydroxy-5-(4-hydroxyphenyl)-1,2-dihydropyridin-2-one => 8-epi-ilicicolin H [PMID 30905148]
   part of: ilicicolin H biosynthetic process [PMID 30905148]
7. racemase and epimerase activity, enabled by iccE [direct assay: PMID 30905148]
   8-epi-ilicicolin H => ilicicolin H [PMID 30905148]
   part of: ilicicolin H biosynthetic process [PMID 30905148]